Reaction: PMF (MNXM01) [side 1] + thiamine phosphate (MNXM662) [side 1] = PMF (MNXM01) [side 2] + thiamine phosphate (MNXM662) [side 2]
Mass and charge balanced. Transport between compartments.
Compounds:
- PMF (MNXM01; mnx:PMF), H, charge 1, SMILES [H+]
- thiamine phosphate (MNXM662; chebi:37575), C12H16N4O4PS, charge -1, SMILES CC1=NC(N)=C(C[N+]2=CSC(CCOP(=O)([O-])[O-])=C2C)C=N1

The same reaction in each source database:
- ModelSEED: H+ [outside] + Thiamine phosphate [outside] = H+ [inside] + Thiamine phosphate [inside]
- VMH: h [periplasm] + Thiamin monophosphate [periplasm] => h [cytosol] + Thiamin monophosphate [cytosol]

Names: Trimetaphosphate transport in via proton symport

Source identifiers: ModelSEED rxn05722, VMH THMMPt2pp
MetaNetX MNXR135008
